Compound: Reduced coenzyme F420-(gamma-Glu)n
KEGG compound C22199

Properties:
* Formula: C19H24N3O12P(C5H7NO3)n

Reactions:
* Bilirubin + Oxidised coenzyme F420-(gamma-Glu)n <=> Biliverdin + Reduced coenzyme F420-(gamma-Glu)n (R12481, EC 1.3.98.-)

Cross-references:
* PubChem: 405226390
